Organism: Pseudoalteromonas atlantica (strain T6c / ATCC BAA-1087)

Sub-pathway: (R)-pantoate from 3-methyl-2-oxobutanoate
Step 1 of 2: 3-methyl-2-oxobutanoate hydroxymethyltransferase, gene panB (Patl_3933), UniProt Q15NV5, EC 2.1.2.11
  (6R)-5,10-methylene-5,6,7,8-tetrahydrofolate + 3-methyl-2-oxobutanoate + H2O = 2-dehydropantoate + (6S)-5,6,7,8-tetrahydrofolate [RHEA:11824]
  Cofactors: Mg(2+)
  Location: Cytoplasm
  Function: Catalyzes the reversible reaction in which hydroxymethyl group from 5,10-methylenetetrahydrofolate is transferred onto alpha-ketoisovalerate to form ketopantoate.
  Evidence for the pathway: by sequence model

Sub-pathway: (R)-pantothenate from (R)-pantoate and beta-alanine
Step 1 of 1: Pantothenate synthetase, gene panC (Patl_3932), UniProt Q15NV6, EC 6.3.2.1
  (R)-pantoate + beta-alanine + ATP = (R)-pantothenate + AMP + diphosphate + H(+) [RHEA:10912]
  Location: Cytoplasm
  Function: Catalyzes the condensation of pantoate with beta-alanine in an ATP-dependent reaction via a pantoyl-adenylate intermediate.
  Evidence for the pathway: by sequence model

Pathway: (R)-pantothenate biosynthesis (cofactor biosynthesis) in Pseudoalteromonas atlantica (strain T6c / ATCC BAA-1087).
